(2R,3aS,5aR,5bS,9S,13S,14R,16aS,16bR)-9-ethyl-13-hydroxy-2-{[(3R,4R,5S,6S)-5-hydroxy-3,4-dimethoxy-6-methyloxan-2-yl]oxy}-14-methyl-1H,2H,3H,3aH,5aH,5bH,6H,7H,9H,10H,11H,12H,13H,14H,15H,16aH,16bH-as-indaceno[3,2-d]oxacyclododecane-7,15-dione (cpd34749) in ModelSEED biochemistry

formula C32H48O9, charge 0, mass 576.726; SMILES CC[C@H]1CCC[C@H](O)[C@@H](C)C(=O)C2=C[C@@H]3[C@@H](C=C[C@@H]4C[C@@H](O[C@@H]5O[C@@H](C)[C@H](O)[C@@H](OC)[C@H]5OC)C[C@@H]34)[C@@H]2CC(=O)O1; InChIKey XDCIOTHEPAPFRV-LIFZQOIMSA-N

Synonyms: 2',3'-O-methyl-rhamnosyl tetracyclic spinosyn pseudoaglycone

MetaCyc CPD-14633

Formed in:
- S-Adenosyl-L-methionine + (2R,3aS,5aR,5bS,9S,13S,14R,16aS,16bR)-2- {[(3R,4R,5R,6S)-4,5-dihydroxy-3-methoxy-6-methyloxan-2-yl]oxy}-9-ethyl-13-hydroxy-14-methyl-1H,2H,3H,3aH,5aH,5bH,6H,7H,9H,10H,11H,12H,13H,14H,15H,16aH,16bH-as-indaceno[3,2-d]oxacyclododecane-7,15-dione <=> S-Adenosyl-homocysteine + H+ + (2R,3aS,5aR,5bS,9S,13S,14R,16aS,16bR)-9-ethyl-13-hydroxy-2-{[(3R,4R,5S,6S)-5-hydroxy-3,4-dimethoxy-6-methyloxan-2-yl]oxy}-14-methyl-1H,2H,3H,3aH,5aH,5bH,6H,7H,9H,10H,11H,12H,13H,14H,15H,16aH,16bH-as-indaceno[3,2-d]oxacyclododecane-7,15-dione (rxn42896)
Consumed in:
- S-Adenosyl-L-methionine + (2R,3aS,5aR,5bS,9S,13S,14R,16aS,16bR)-9-ethyl-13-hydroxy-2-{[(3R,4R,5S,6S)-5-hydroxy-3,4-dimethoxy-6-methyloxan-2-yl]oxy}-14-methyl-1H,2H,3H,3aH,5aH,5bH,6H,7H,9H,10H,11H,12H,13H,14H,15H,16aH,16bH-as-indaceno[3,2-d]oxacyclododecane-7,15-dione <=> S-Adenosyl-homocysteine + H+ + (2R,3aS,5aR,5bS,9S,13S,14R,16aS,16bR)-9-ethyl-13-hydroxy-14-methyl-2-{[(3R,4R,5S,6S)-3,4,5-trimethoxy-6-methyloxan-2-yl]oxy}-1H,2H,3H,3aH,5aH,5bH,6H,7H,9H,10H,11H,12H,13H,14H,15H,16aH,16bH-as-indaceno[3,2-d]oxacyclododecane-7,15-dione (rxn40570)
- dTDP-D-forosamine + (2R,3aS,5aR,5bS,9S,13S,14R,16aS,16bR)-9-ethyl-13-hydroxy-2-{[(3R,4R,5S,6S)-5-hydroxy-3,4-dimethoxy-6-methyloxan-2-yl]oxy}-14-methyl-1H,2H,3H,3aH,5aH,5bH,6H,7H,9H,10H,11H,12H,13H,14H,15H,16aH,16bH-as-indaceno[3,2-d]oxacyclododecane-7,15-dione <=> H+ + dTDP + Spinosyn K (rxn58898)